# Ptger1, prostaglandin E receptor 1 (subtype EP1) (Mus musculus)

Lipid-related gene in the LIPID MAPS Proteome Database (LMP000812). Gene ID 19216. UniProt P35375.

Synonyms: 42kDa; EP1; Ptgerep1
Map Location: 8 C2 8 40.22 cM
Similarity: Belongs to the G-protein coupled receptor 1 family.
GO function: prostaglandin E receptor activity (IEA)
GO process: response to lipopolysaccharide (IMP)
GO component: integral component of membrane (IEA)
Domains: G protein-coupled receptor, rhodopsin-like; GPCR, rhodopsin-like, 7TM; Prostaglandin DP receptor; Prostanoid EP1 receptor; Prostanoid receptor